MNXR193176: reaction in the MetaNetX namespace

Reaction: a 1-hydroxy-3-oxo-steroid = a 3-oxo-Delta(1)-steroid + H2O
Not balanced or not checked.
Compounds:
- a 1-hydroxy-3-oxo-steroid (MNXM1133762; metacycM:1-Hydroxy-3-Oxo-Steroids), C19H29O2*, charge 0, SMILES [*]C1CCC2C3CCC4CC(=O)CC(O)C4(C)C3CCC12C
- a 3-oxo-Delta(1)-steroid (MNXM728767; chebi:20156), C19H27O*, charge 0, SMILES [*]C1CCC2C3CCC4CC(=O)C=CC4(C)C3CCC12C
- H2O (WATER; mnx:WATER), H2O, charge 0, SMILES [H]O[H]

The same reaction in each source database:
- MetaCyc RXN-21498: a 3-oxo-Delta1-steroid + H2O => a 1-hydroxy-3-oxo-steroid
